MNXR170541: reaction in the MetaNetX namespace

Reaction: a 1,2-diacyl-sn-glycerol + an inositol phosphomannosylnositol-1-phospho-N-acylsphingoid base = a 1,2-diacyl-sn-glycero-3-phospho-(1D-myo-inositol) + a mannosylinositol-1-phospho-N-acyl-sphingoid base
Mass and charge balanced.

The same reaction in each source database:
- Rhea 55604: a mannosylinositol-1-phospho-N-acyl-sphingoid base + a 1,2-diacyl-sn-glycero-3-phospho-(1D-myo-inositol) = an inositol phosphomannosylnositol-1-phospho-N-acylsphingoid base + a 1,2-diacyl-sn-glycerol
